N-acetyllactosaminide 3-alpha-galactosyltransferase
Rhea reaction RHEA:13013

Enzyme classification: EC 2.4.1.87, N-acetyllactosaminide 3-alpha-galactosyltransferase
Equation: a beta-D-galactosyl-(1->4)-N-acetyl-beta-D-glucosaminyl derivative + UDP-alpha-D-galactose = an alpha-D-galactosyl-(1->3)-beta-D-galactosyl-(1->4)-N-acetyl-beta-D-glucosaminyl derivative + UDP + H(+)
Participants:
- a beta-D-galactosyl-(1->4)-N-acetyl-beta-D-glucosaminyl derivative [β-D-galactosyl-(1→4)-N-acetyl-β-D-glucosaminide]: CHEBI:133507; formula C14H24NO11R, charge 0; SMILES *O[C@@H]1O[C@H](CO)[C@@H](O[C@@H]2O[C@H](CO)[C@H](O)[C@H](O)[C@H]2O)[C@H](O)[C@H]1NC(C)=O
- UDP-alpha-D-galactose [UDP-α-D-galactose(2−)]: CHEBI:66914; formula C15H22N2O17P2, charge -2; SMILES O=c1ccn([C@@H]2O[C@H](COP(=O)([O-])OP(=O)([O-])O[C@H]3O[C@H](CO)[C@H](O)[C@H](O)[C@H]3O)[C@@H](O)[C@H]2O)c(=O)[nH]1
- an alpha-D-galactosyl-(1->3)-beta-D-galactosyl-(1->4)-N-acetyl-beta-D-glucosaminyl derivative [α-D-galactosyl-(1→3)-β-D-galactosyl-(1→4)-N-acetyl-β-D-glucosaminide]: CHEBI:138024; formula C20H34NO16R, charge 0; SMILES *O[C@@H]1O[C@H](CO)[C@@H](O[C@@H]2O[C@H](CO)[C@H](O)[C@H](O[C@H]3O[C@H](CO)[C@H](O)[C@H](O)[C@H]3O)[C@H]2O)[C@H](O)[C@H]1NC(C)=O
- UDP [UDP(3−)]: CHEBI:58223; formula C9H11N2O12P2, charge -3; SMILES O=c1ccn([C@@H]2O[C@H](COP(=O)([O-])OP(=O)([O-])[O-])[C@@H](O)[C@H]2O)c(=O)[nH]1
- H(+) [hydron]: CHEBI:15378; formula H, charge 1; SMILES [H+]
Reaction SMILES (left to right): *O[C@@H]1O[C@H](CO)[C@@H](O[C@@H]2O[C@H](CO)[C@H](O)[C@H](O)[C@H]2O)[C@H](O)[C@H]1NC(C)=O.O=C1C=CN([C@@H]2O[C@H](COP(=O)([O-])OP(=O)([O-])O[C@H]3O[C@H](CO)[C@H](O)[C@H](O)[C@H]3O)[C@@H](O)[C@H]2O)C(=O)N1>>*O[C@@H]1O[C@H](CO)[C@@H](O[C@@H]2O[C@H](CO)[C@H](O)[C@H](O[C@H]3O[C@H](CO)[C@H](O)[C@H](O)[C@H]3O)[C@H]2O)[C@H](O)[C@H]1NC(C)=O.O=C1C=CN([C@@H]2O[C@H](COP(=O)([O-])OP(=O)([O-])[O-])[C@@H](O)[C@H]2O)C(=O)N1.[H+]
Status: approved, chemically balanced.
Gene Ontology function: GO:0047276 N-acetyllactosaminide 3-alpha-galactosyltransferase activity
Cross-references: MetaCyc 2.4.1.151-RXN; KEGG R02791

Enzymes curated in Swiss-Prot (15 proteins, 11 organisms):
- Bos taurus (Bovine): GGTA1, N-acetyllactosaminide alpha-1,3-galactosyltransferase (P14769; experimental; PMID:11592969, PMID:12011052)
- Mus musculus (Mouse): Ggta1l1, N-acetyllactosaminide alpha-1,3-galactosyltransferase-like 1 (A2AUQ7; by similarity); Ggta1, N-acetyllactosaminide alpha-1,3-galactosyltransferase (P23336; by similarity); A3galt2, Alpha-1,3-galactosyltransferase 2 (Q3V1N9; physiological direction left-to-right; experimental; PMID:16456004)
- Rattus norvegicus (Rat): A3galt2, Alpha-1,3-galactosyltransferase 2 (A0A4Z3; physiological direction left-to-right; experimental; PMID:10854427); Ggta1l1, N-acetyllactosaminide alpha-1,3-galactosyltransferase-like 1 (G3V9Q9; by similarity); Ggta1, N-acetyllactosaminide alpha-1,3-galactosyltransferase (Q3L7M0; by similarity)
- Alouatta caraya (Black howler monkey): GGTA1, N-acetyllactosaminide alpha-1,3-galactosyltransferase (A1YGR5; by similarity)
- Callithrix jacchus (White-tufted-ear marmoset) (Simia Jacchus): GGTA1, N-acetyllactosaminide alpha-1,3-galactosyltransferase (Q8SQ20; by similarity)
- Felis catus (Cat) (Felis silvestris catus): GGTA1, N-acetyllactosaminide alpha-1,3-galactosyltransferase (Q8HY56; by similarity)
- Homo sapiens (Human): A3GALT2, Alpha-1,3-galactosyltransferase 2 (U3KPV4; physiological direction left-to-right; by similarity)
- Lemur catta (Ring-tailed lemur): GGTA1, N-acetyllactosaminide alpha-1,3-galactosyltransferase (Q8HYB2; by similarity)
- Loris tardigradus (Slender loris): GGTA1, N-acetyllactosaminide alpha-1,3-galactosyltransferase (A1YGR6; by similarity)
- Sapajus apella (Brown-capped capuchin) (Cebus apella): GGTA1, N-acetyllactosaminide alpha-1,3-galactosyltransferase (Q8SPR2; by similarity)
- Sus scrofa (Pig): GGTA1, N-acetyllactosaminide alpha-1,3-galactosyltransferase (P50127; by similarity)

Literature: PMID:6787040, PMID:17574762, PMID:3932335, PMID:10362841, PMID:4632915
